Reaction: H+ + NADPH + 5,10-Methylenetetrahydrofolate + dUMP <-> dTMP + NADP+ + 5,6,7,8-Tetrahydrofolate (SABIO-RK)

Chlamydia trachomatis: thymidylate synthase (FAD) (EC 2.1.1.148), A4IET9. Source: Catalytic mechanism of Chlamydia trachomatis flavin-dependent thymidylate synthase (PMID 15591067).
  - dUMP + 5,10-Methylenetetrahydrofolate + H+ + NADPH => NADP+ + dTMP + 5,6,7,8-Tetrahydrofolate; rate law Michaelis-Menten; recombinant; pH 7.2, 37 °C; concentration(NADPH) 0.002 M, kcat 0.6663 ± 0.0295 s^-1, concentration(dUMP) 0 to 7.5e-05 M, concentration(unknown compound) 0.025 mg/ml, concentration(5,10-Methylenetetrahydrofolate) 0.0002 M, Km(dUMP) 5.99e-06 ± 5.4e-07 M, Vmax 2.75 ± 0.05617 mol s^-1 g^-1
  - H+ + 5,10-Methylenetetrahydrofolate + NADPH + dUMP => 5,6,7,8-Tetrahydrofolate + dTMP + NADP+; rate law Michaelis-Menten; recombinant; pH 7.2, 37 °C; concentration(5,10-Methylenetetrahydrofolate) 1e-05 to 0.0005 M, concentration(unknown compound) 0.025 mg/ml, kcat 0.6663 ± 0.0295 s^-1, Vmax 2.75 ± 0.05617 mol s^-1 g^-1, Km(5,10-Methylenetetrahydrofolate) 2.266e-05 ± 2.02e-06 M, concentration(dUMP) 7.5e-05 M, concentration(NADPH) 0.002 M
  - H+ + NADPH + 5,10-Methylenetetrahydrofolate + dUMP => NADP+ + 5,6,7,8-Tetrahydrofolate + dTMP; rate law Michaelis-Menten; recombinant; pH 7.2, 37 °C; concentration(NADPH) 0 to 0.001 M, Vmax 2.75 ± 0.05617 mol s^-1 g^-1, concentration(5,10-Methylenetetrahydrofolate) 0.0002 M, Km(NADPH) 6.08e-05 ± 4.86e-06 M, kcat 0.6663 ± 0.0295 s^-1, concentration(dUMP) 7.5e-05 M, concentration(unknown compound) 0.025 mg/ml
  - NADPH + H+ + dUMP + 5,10-Methylenetetrahydrofolate => dTMP + NADP+ + 5,6,7,8-Tetrahydrofolate; rate law Mixed inhibition; recombinant; pH 7.2, 37 °C; concentration(5,10-Methylenetetrahydrofolate) 0.0002 M, concentration(dTMP) 0 to 0.0001 M, Ki(dTMP) 1e-05 M, concentration(NADPH) 0.002 M, concentration(dUMP) 0 to 7.5e-05 M
  - dUMP + 5,10-Methylenetetrahydrofolate + H+ + NADPH => 5,6,7,8-Tetrahydrofolate + dTMP + NADP+; rate law Competitive inhibition; recombinant; pH 7.2, 37 °C; concentration(5,10-Methylenetetrahydrofolate) 0.2 M, concentration(NADPH) 0.002 M, concentration(5,6,7,8-Tetrahydrofolate) 0 to 0.0001 M, concentration(dUMP) 0 to 7.5e-05 M, Ki(5,6,7,8-Tetrahydrofolate) 0.00017 M
  - 5,10-Methylenetetrahydrofolate + NADPH + dUMP + H+ => 5,6,7,8-Tetrahydrofolate + dTMP + NADP+; rate law Competitive inhibition; recombinant; pH 7.2, 37 °C; concentration(dTMP) 0 to 0.0002 M, concentration(NADPH) 0.002 M, concentration(dUMP) 0.2 M, concentration(5,10-Methylenetetrahydrofolate) 0 to 0.0002 M, Ki(dTMP) 0.00029 M
  - dUMP + H+ + NADPH + 5,10-Methylenetetrahydrofolate => NADP+ + 5,6,7,8-Tetrahydrofolate + dTMP; rate law Noncompetitive inhibition; recombinant; pH 7.2, 37 °C; concentration(NADPH) 0.002 M, concentration(dUMP) 0.2 M, Ki(5,6,7,8-Tetrahydrofolate) 0.000115 M, concentration(5,10-Methylenetetrahydrofolate) 0 to 0.0002 M, concentration(5,6,7,8-Tetrahydrofolate) 0 to 0.0002 M
Leishmania major: thymidylate synthase (EC 1.5.1.3 2.1.1.45), LmjF06.0860 (P07382). Source: A molecular docking strategy identifies Eosin B as a non-active site inhibitor of protozoal bifunctional thymidylate synthase-dihydrofolate reductase (PMID 12556445).
  - NADPH + 5,10-Methylenetetrahydrofolate + H+ + dUMP => NADP+ + 5,6,7,8-Tetrahydrofolate + dTMP; inhibited by Eosin B; concentration(5,10-Methylenetetrahydrofolate) 0.0002 M, concentration(Eosin B) 0 to 0.00025 M, concentration(Enzyme) 1e-07 M, IC50(Eosin B) 0.0001 M, concentration(Enzyme) 1e-07 M, concentration(Eosin B) 0 to 0.00025 M, concentration(5,10-Methylenetetrahydrofolate) 0.0002 M, IC50(Eosin B) 0.0001 M
Thermotoga maritima: thymidylate synthase (FAD) (EC 2.1.1.148), thyX (Q9WYT0). Source: Mechanistic Studies of a Flavin-Dependent Thymidylate Synthase (PMID 15301527).
  - dUMP + 5,10-Methylenetetrahydrofolate + NADPH + H+ => 5,6,7,8-Tetrahydrofolate + NADP+ + dTMP; rate law Substrate inhibition; recombinant; pH 8, 37 °C; concentration(unknown compound) 1e-05 M, concentration(NADPH) 1e-05 to 0.0015 M, Ki(NADPH) 0.04 M, concentration(5,10-Methylenetetrahydrofolate) 0.0005 M, concentration(dUMP) 0.0001 M, Km(NADPH) 0.004 M, kcat 0.1 s^-1
Toxoplasma gondii: thymidylate synthase (EC 1.5.1.3 2.1.1.45), Q07422. Source: A molecular docking strategy identifies Eosin B as a non-active site inhibitor of protozoal bifunctional thymidylate synthase-dihydrofolate reductase (PMID 12556445).
  - 5,10-Methylenetetrahydrofolate + dUMP + NADPH + H+ => 5,6,7,8-Tetrahydrofolate + dTMP + NADP+; inhibited by Eosin B; concentration(Enzyme) 1.5e-06 M, concentration(5,10-Methylenetetrahydrofolate) 0.0005 M, concentration(Eosin B) 0 to 0.0005 M, IC50(Eosin B) 0.00018 ± 1e-05 M, concentration(5,10-Methylenetetrahydrofolate) 0.0005 M, concentration(Enzyme) 1.5e-06 M, concentration(Eosin B) 0 to 0.0005 M, IC50(Eosin B) 0.00018 ± 1e-05 M
  - dUMP + 5,10-Methylenetetrahydrofolate + NADPH + H+ => NADP+ + 5,6,7,8-Tetrahydrofolate + dTMP; inhibited by Eosin B; IC50(Eosin B) 0.00018 M, concentration(Eosin B) 0 to 0.0004 M, concentration(Eosin B) 0 to 0.0004 M, IC50(Eosin B) 0.00018 M